Relations of Homo sapiens CASTOR3P in Comparative Toxicogenomics Database, through Pathway Commons
Pathway Commons computed the links between genes from records about chemicals. Many just mean that two genes share a chemical or a treatment in the cited papers.

CASTOR3P has its expression controlled by NOG [PMID 27188386]; TGFB1 [PMID 30165855].
CASTOR3P is affected by 17beta-estradiol [PMID 30165855]; 2-methylcholine [PMID 21179406]; BKM120 [PMID 36139627]; CGP 52608 [PMID 28238834]; N(alpha)-methyl-L-tryptophan [PMID 31054353]; all-trans-retinoic acid [PMID 33167477]; aristolochic acid A [PMID 33212167]; atrazine [PMID 22378314]; benzo[a]pyrene [PMID 21802500]; butanal [PMID 26079696]; cadmium dichloride [PMID 26472689]; cisplatin [PMID 27392435]; copper(II) sulfate [PMID 19549813]; cyclosporin A [PMID 20106945]; dorsomorphin [PMID 27188386]; entinostat [PMID 26272509, 27188386]; ethyl methanesulfonate [PMID 23649840]; methylmercury chloride [PMID 28001369]; silicon dioxide [PMID 25895662]; sotorasib [PMID 36139627]; sulforaphane [PMID 31838189]; trametinib [PMID 36139627]; valproic acid [PMID 25979313, 26272509, 27188386, 28001369, 29154799].
CASTOR3P is in a complex with RORA.